Pathway figure: Transcriptional Regulation of Ripening in Chili Pepper Fruits (Capsicum spp.)
Paper: Transcriptional Regulation of Ripening in Chili Pepper Fruits (Capsicum spp.). Maria Guadalupe Villa-Rivera, et al. Int J Mol Sci. 2021 Nov;22(22):12151. PMC8624906, F2
Possible Homo sapiens genes, matched automatically to the figure's text: COMT, MYB, CCS

Caption: Transcription factors involved in the ripening process of Capsicum spp. (A) Chili pepper fruit development. Days post-anthesis (DPA). (B) Capsaicinoid biosynthetic pathway. Phenylalanine ammonia lyase (PAL), cinnamate 4-hydroxylase (Ca4H), 4-coumaroyl-CoAligase (4CL), hydroxycinnamoyl transferase (HCT), coumaroyl shikimate/quinate3-hydroxylase (C3H), caffeic acid O-methyltransferase (COMT), caffeoyl-CoA 3-O-methyltransferase (HCLH), aminotransferase (pAMT), branched-chain amino acid transferase (BCAT), isovalerate dehydrogenase (BCKDH), ketoacyl-ACPsynthase (KAS), acyl carrier protein (ACL), acyl-ACP thioesterase (FAT), acyl-CoA synthetase (ACS), and capsaicinoid synthase (CS). (C) Carotenoid biosynthetic pathway. Phytoene synthase (PSY), phytoene desaturase (PDS), ζ-carotene isomerase (Z-ISO), ζ-carotene desaturase (ZDS), carotene isomerase (CRTISO), β-lycopene cyclase (LCYB), ε-lycopene cyclase (LCYE), β-carotene hydroxylase (BCH), β-carotene hydroxylase cytochrome 450 type A and B (CYP), zeaxanthin epoxidase (ZEP), violaxanthin epoxidase (VDE), capsanthin-capsorubin synthase (CCS), neoxanthin synthase (NSY), and 9-cis-epoxycarotenoid dioxygenase (NCED). (D) Anthocyanin biosynthetic pathway. Chalcone synthase (CHS), chalcone isomerase (CHI), flavanone 3-hydroxylase (F3H), flavonoid 3′-hydroxylase (F3′H), flavonoid-3′,5′-hydroxylase (F3′5′H), dihydroflavonol 4-reductase (DFR), anthocyanidin synthase (ANS), and UFGT: UDP-Glc-flavonoid 3-O-glucosyl transferase (3GT). (E) L-ascorbic acid biosynthetic pathway. GDP-D-mannose pyrophosphorylase (GMP), GDP-D-mannose-3′,5′-epimerase (GME), GDP-L-galactose phosphorylase (GGP/VTC2), L-galactose-1-dehydrogenase (GalDH), and L-galactano-1,4-lactone dehydrogenase (GLDH).
